Caption: Classical (genomic) and non-classical (non-genomic) mechanisms of E2 action. In the classical mechanism (left), E2 binds to ERα and ERβ in the cytoplasm, and then the E2-ER complex translocates into the nucleus and binds to an estrogen response element (ERE) on the DNA. Together with histone acetyltransferases (HAT) and other co-regulators (Co), the ERs facilitate gene transcription. Non-classical mechanisms (right) involve action at or near the plasma membrane. ERα and ERβ in the dorsal hippocampus interact with metabotropic glutamate receptor 1a (mGluR1a) to rapidly activate extracellular signal-regulated kinase (ERK) cell signaling, which triggers epigenetic alterations such as histone acetylation, local protein synthesis via the mammalian target of rapamycin (mTOR) cell-signaling pathway, and gene expression via the transcription factor cAMP response element binding protein (CREB). NMDA receptor activation in the dorsal hippocampus is also necessary for E2 to activate ERK. G-protein-coupled estrogen receptor (GPER) rapidly activates c-Jun N-terminal kinase (JNK) cell signaling in the dorsal hippocampus, although E2 does not appear to mediate this effect. Effects of GPER activation on epigenetic processes, gene expression, and protein translation are not yet known.
Paper: Molecular mechanisms underlying the memory-enhancing effects of estradiol. Karyn M. Frick. Horm Behav. ;74:4-18. PMC4573242, F1
Pathway figure: Classical (genomic) and non-classical (non-genomic) mechanisms of E2 action
